Protein STE5 (STE5, UniProt P32917)

Organism: Saccharomyces cerevisiae S288C

Regulation
Guanine nucleotide-binding protein subunit beta activates (+) Protein STE5

Function
Pheromone-responsive MAPK scaffold protein; couples activation of the G-protein-coupled pheromone receptor to MAPK activation; intramolecular interaction of PH and VWA domains blocks activation of assembled signaling cascade components (Ste11p, Ste7p and Fus3p) under basal conditions; Gbeta-gamma (Ste4p-Ste18p)-dependent docking at the plasma membrane and binding of PI(4,5)P2 by the PH domain relieves autoinhibition, resulting in pheromone-dependent pathway activation/ - SGD